MNXR177311: BluB

Reaction: NADH (MNXM10) + FMNH2 (MNXM1107623) + O2 (MNXM735438) = UNKNOWN (MNXM1104964) + 5,6-dimethylbenzimidazole (MNXM1531) + D-erythrose 4-phosphate (MNXM258) + NAD(+) (MNXM8)
Not balanced or not checked.
EC numbers: 1.14.99.40 (Transferred entry: 1.13.11.79)

The same reaction in each source database:
- ModelSEED rxn25134 (BluB; 5,6-dimethylbenzimidazole synthase; FMNH2 oxidoreductase (5,6-dimethylbenzimidazole forming); RXN-8771.c): NADH + O2 + H+ + FMNH2 = NAD + D-Erythrose4-phosphate + Dimethylbenzimidazole + UNKNOWN
